EC 3.1.1.20, tannase (SABIO-RK enzyme)
Other names: tannin acylhydrolase; tannase S; tannin acetylhydrolase
Class: Hydrolases > Acting on ester bonds > Carboxylic ester hydrolases

Reactions measured:
- H2O + Digallate <-> 2 Gallate
- H2O + Methyl gallate <-> Methanol + Gallate